6-hydroxy-5-((p- sulfophenyl)azo)-2-naphthalenesulfonic acid disodium salt
Danio rerio, Comparative Toxicogenomics Database, MeSH C005842

6-hydroxy-5-((p- sulfophenyl)azo)-2-naphthalenesulfonic acid disodium salt results in decreased expression of mRNA:
- cry2, per2 (PMID 38830726)

6-hydroxy-5-((p- sulfophenyl)azo)-2-naphthalenesulfonic acid disodium salt affects the expression of mRNA:
- nr4a2b, th (PMID 38830726)

Effects on cell and tissue processes:
- 6-hydroxy-5-((p- sulfophenyl)azo)-2-naphthalenesulfonic acid disodium salt affects embryonic body morphogenesis, in Embryo, Nonmammalian, Yolk Sac (PMID 38830726)
- [6-hydroxy-5-((p- sulfophenyl)azo)-2-naphthalenesulfonic acid disodium salt affects embryonic body morphogenesis] which affects pigmentation, in Embryo, Nonmammalian (PMID 38830726)
- 6-hydroxy-5-((p- sulfophenyl)azo)-2-naphthalenesulfonic acid disodium salt affects hatching, in Ovum, Embryo, Nonmammalian (PMID 31933405)
- 6-hydroxy-5-((p- sulfophenyl)azo)-2-naphthalenesulfonic acid disodium salt results in decreased heart contraction, in Embryo, Nonmammalian, Heart (PMID 38830726)
- 6-hydroxy-5-((p- sulfophenyl)azo)-2-naphthalenesulfonic acid disodium salt results in decreased heart contraction, in Heart (PMID 30426512)
- 6-hydroxy-5-((p- sulfophenyl)azo)-2-naphthalenesulfonic acid disodium salt results in increased negative regulation of heart rate, in Heart (PMID 31933405)
- 6-hydroxy-5-((p- sulfophenyl)azo)-2-naphthalenesulfonic acid disodium salt affects negative regulation of multicellular organism growth, in Embryo, Nonmammalian (PMID 30426512)
- 6-hydroxy-5-((p- sulfophenyl)azo)-2-naphthalenesulfonic acid disodium salt results in increased positive regulation of apoptotic process, in Heart (PMID 30426512)
- 6-hydroxy-5-((p- sulfophenyl)azo)-2-naphthalenesulfonic acid disodium salt results in decreased swimming behavior, in Embryo, Nonmammalian (PMID 38830726)
